Ldhc (MGI:MGI:96764)
Organism: Mus musculus
Type: Gene Ontology causal activity model

Annotated activities:
- Ldhc has L-lactate dehydrogenase (NAD+) activity [mutant phenotype: PMID 18367675]
- Ldhc acts causally upstream of or within lactate metabolic process [direct assay: PMID 18367675]
- Ldhc acts causally upstream of or within ATP biosynthetic process [mutant phenotype: PMID 18367675]
- Ldhc acts causally upstream of or within pyruvate fermentation to lactate [direct assay: PMID 18367675]
- Ldhc acts causally upstream of or within pyruvate catabolic process [direct assay: PMID 18367675]
- Ldhc acts causally upstream of or within flagellated sperm motility [mutant phenotype: PMID 18367675]
- Ldhc has protein binding; input Rabl2; occurs in testis [physical interaction: PMID 23055941]
Other statements:
- Ldhc (located in cilium (part of sperm)) [direct assay: PMID 16687649]
- Ldhc (located in cytoplasm (part of germ cell)) [direct assay: PMID 18367675]
- Ldhc (located in sperm flagellum (part of sperm)) [direct assay: PMID 18367675]